Ortholog: voltage-gated sodium channel type VIII alpha
KEGG ortholog K04840
Symbol: SCN8A, NAV1.6

## Pathways
  IgSF CAM signaling (map04517)

## Diseases
  Early infantile epileptic encephalopathy (H00606)
  Benign familial infantile seizure (H02362)
  Familial myoclonus (H02789)
  Cognitive impairment with or without cerebellar ataxia (H02980)

## Functional classification
  KEGG Orthology (KO) > Brite Hierarchies > Protein families: signaling and cellular processes > Ion channels
  Ion channels > Voltage-gated cation channels > Sodium channel, voltage-gated (Nav)

## Genes in model organisms
  Homo sapiens (human): SCN8A
  Mus musculus (house mouse): Scn8a
  Rattus norvegicus (rat): Scn8a
  Danio rerio (zebrafish): scn8aa, scn8ab

## Cross-references
  GO: 0005248
  TC: 1.A.1.10.8

## References
  Carrithers MD et al. Regulation of podosome formation in macrophages by a splice variant of the sodium channel SCN8A. J Biol Chem 284:8114-26 (2009) doi:10.1074/jbc.M801892200
